PSAP
Organism: Homo sapiens

Complexes listed under this subunit:
1. PSAP x3 [PDB; PDB:2rb3, PDB:3bqq, PDB:1n69, PDB:4uex, PDB:9i63, PDB:2r0r, PDB:4v2o, PDB:6slr]